Foxc1 (MGI:MGI:1347466)
Organism: Mus musculus
Type: Gene Ontology causal activity model

Annotated activities:
- Foxc1 has DNA binding [sequence orthology: PMID 11179011]
- Foxc1 has DNA binding, bending [sequence orthology: PMID 7957066]
- Foxc1 has DNA-binding transcription factor activity [sequence orthology: PMID 11179011]
- Foxc1 has DNA-binding transcription factor activity, RNA polymerase II-specific; input Dll4 [direct assay: PMID 16678147]
- Foxc1 acts causally upstream of or within negative regulation of apoptotic process involved in outflow tract morphogenesis [genetic interaction: PMID 16839542]
- Foxc1 acts causally upstream of or within Notch signaling pathway [genetic interaction: PMID 11562355]
- Foxc1 acts causally upstream of or within eye development [mutant phenotype: PMID 10072431]
- Foxc1 acts causally upstream of or within ureteric bud development [mutant phenotype: PMID 10704385]
- Foxc1 acts causally upstream of or within paraxial mesoderm formation [genetic interaction: PMID 11562355]
- Foxc1 acts causally upstream of or within vascular endothelial growth factor receptor signaling pathway (occurs in neural tube; occurs in blood vessel endothelial cell) [genetic interaction: PMID 16678147]
- Foxc1 acts causally upstream of or within blood vessel diameter maintenance [genetic interaction: PMID 16678147]
- Foxc1 acts causally upstream of or within embryonic heart tube development (results in development of dorsal aorta) [genetic interaction: PMID 16678147]
- Foxc1 acts causally upstream of or within mesenchymal cell differentiation [mutant phenotype: PMID 9635428]
- Foxc1 acts causally upstream of or within regulation of organ growth [genetic interaction: PMID 16839542]
- Foxc1 acts causally upstream of or within vascular endothelial growth factor receptor signaling pathway (occurs in heart; occurs in blood vessel endothelial cell) [genetic interaction: PMID 16678147]
- Foxc1 acts causally upstream of or within neural crest cell development (occurs in 3rd branchial arch; results in development of migratory neural crest cell) [genetic interaction: PMID 16839542]
- Foxc1 acts causally upstream of or within heart morphogenesis [genetic interaction: PMID 16839542]
- Foxc1 acts causally upstream of or within primordial germ cell migration [mutant phenotype: PMID 16412416]
- Foxc1 acts causally upstream of or within brain development [mutant phenotype: PMID 9635428]
- Foxc1 acts causally upstream of or within positive regulation of transcription by RNA polymerase II (input Dll4) [direct assay: PMID 16678147]
- Foxc1 acts causally upstream of or within vascular endothelial growth factor receptor signaling pathway (occurs in embryo endoderm; occurs in blood vessel endothelial cell) [genetic interaction: PMID 16678147]
- Foxc1 acts causally upstream of or within skeletal system development [mutant phenotype: PMID 4784576]
- Foxc1 acts causally upstream of or within collagen fibril organization [mutant phenotype: PMID 10767326]
- Foxc1 acts causally upstream of or within positive regulation of DNA-templated transcription [sequence orthology: PMID 11237714]
- Foxc1 acts causally upstream of or within cardiac muscle cell proliferation (occurs in heart) [genetic interaction: PMID 16839542]
- Foxc1 acts causally upstream of or within heart development [mutant phenotype: PMID 10479458]
- Foxc1 acts causally upstream of or within vascular endothelial growth factor receptor signaling pathway (occurs in endothelial cell; occurs in heart) [genetic interaction: PMID 16678147]
- Foxc1 acts causally upstream of or within heart development (results in development of heart) [genetic interaction: PMID 16839542]
- Foxc1 acts causally upstream of or within artery morphogenesis [mutant phenotype: PMID 10479458]
- Foxc1 acts causally upstream of or within ovarian follicle development [mutant phenotype: PMID 16412416]
- Foxc1 acts causally upstream of or within kidney development [mutant phenotype: PMID 5500588]
- Foxc1 acts causally upstream of or within blood vessel remodeling [genetic interaction: PMID 16678147]
- Foxc1 acts causally upstream of or within in utero embryonic development [mutant phenotype: PMID 4819561]
- Foxc1 acts causally upstream of or within glycosaminoglycan metabolic process [mutant phenotype: PMID 4269479]
- Foxc1 acts causally upstream of or within ossification [mutant phenotype: PMID 14512019]
- Foxc1 acts causally upstream of or within neural crest cell development (occurs in 2nd branchial arch; results in development of migratory neural crest cell) [genetic interaction: PMID 16839542]
- Foxc1 acts causally upstream of or within lymph vessel development (results in development of heart) [genetic interaction: PMID 16678147]
- Foxc1 acts causally upstream of or within blood vessel development (occurs in heart) [genetic interaction: PMID 16678147]
- Foxc1 acts causally upstream of or within neural crest cell development (occurs in 1st branchial arch; results in development of migratory neural crest cell) [genetic interaction: PMID 16839542]
- Foxc1 acts causally upstream of or within camera-type eye development [mutant phenotype: PMID 10767326]
- Foxc1 acts causally upstream of or within embryonic heart tube development (results in development of cardinal vein) [genetic interaction: PMID 16678147]
- Foxc1 acts causally upstream of or within ventricular cardiac muscle tissue morphogenesis [genetic interaction: PMID 16839542]
- Foxc1 acts causally upstream of or within lacrimal gland development [mutant phenotype: PMID 16470615]
Other statements:
- Foxc1 (located in nucleus) [sequence orthology: PMID 11562355]